lipid IVA palmitoyltransferase
Rhea reaction RHEA:74279

Enzyme classification: EC 2.3.1.251, lipid IVA palmitoyltransferase
Equation: a lipid IVA + a 1,2-diacyl-sn-glycero-3-phosphocholine = a lipid IVB + a 2-acyl-sn-glycero-3-phosphocholine
Left side:
- a lipid IVA [a lipid IVA(4−)]: CHEBI:176425; formula C24H34N2O23P2R4, charge -4; SMILES *[C@@H](O)CC(=O)N[C@H]1[C@H](OC[C@H]2O[C@H](OP(=O)([O-])[O-])[C@H](NC(=O)C[C@@H](*)O)[C@@H](OC(=O)C[C@@H](*)O)[C@@H]2O)O[C@H](CO)[C@@H](OP(=O)([O-])[O-])[C@@H]1OC(=O)C[C@@H](*)O
- a 1,2-diacyl-sn-glycero-3-phosphocholine [1,2-diacyl-sn-glycero-3-phosphocholine]: CHEBI:57643; formula C10H18NO8PR2, charge 0; SMILES [1*]C(=O)OC[C@H](COP(=O)([O-])OCC[N+](C)(C)C)OC([2*])=O
Right side:
- a lipid IVB [a lipid IVB(4−)]: CHEBI:193143; formula C25H33N2O24P2R5, charge -4; SMILES *C(=O)O[C@H](*)CC(=O)N[C@H]1[C@@H](OP(=O)([O-])[O-])O[C@H](CO[C@@H]2O[C@H](CO)[C@@H](OP(=O)([O-])[O-])[C@H](OC(=O)C[C@@H](*)O)[C@H]2NC(=O)C[C@@H](*)O)[C@@H](O)[C@@H]1OC(=O)C[C@@H](*)O
- a 2-acyl-sn-glycero-3-phosphocholine [2-acyl-sn-glycero-3-phosphocholine]: CHEBI:57875; formula C9H19NO7PR, charge 0; SMILES [1*]C(=O)O[C@H](CO)COP(=O)([O-])OCC[N+](C)(C)C
Reaction SMILES (left to right): *[C@@H](O)CC(=O)N[C@H]1[C@H](OC[C@H]2O[C@H](OP(=O)([O-])[O-])[C@H](NC(=O)C[C@@H](*)O)[C@@H](OC(=O)C[C@@H](*)O)[C@@H]2O)O[C@H](CO)[C@@H](OP(=O)([O-])[O-])[C@@H]1OC(=O)C[C@@H](*)O.[1*]C(=O)OC[C@]([H])(COP(=O)([O-])OCC[N+](C)(C)C)OC([2*])=O>>*C(=O)O[C@H](*)CC(=O)N[C@H]1[C@@H](OP(=O)([O-])[O-])O[C@H](CO[C@@H]2O[C@H](CO)[C@@H](OP(=O)([O-])[O-])[C@H](OC(=O)C[C@@H](*)O)[C@H]2NC(=O)C[C@@H](*)O)[C@@H](O)[C@@H]1OC(=O)C[C@@H](*)O.[1*]C(=O)O[C@H](CO)COP(=O)([O-])OCC[N+](C)(C)C
Status: approved, chemically balanced.
General form of 1 reaction(s):
- lipid IVA (E. coli) + a 1-hexadecanoyl-2-acyl-sn-glycero-3-phosphocholine = lipid IVB (E. coli) + a 2-acyl-sn-glycero-3-phosphocholine (RHEA:46868)

Enzymes curated in Swiss-Prot (57 proteins, 57 organisms):
- Salmonella typhimurium (strain LT2 / SGSC1412 / ATCC 700720): pagP, Lipid A acyltransferase PagP (Q8ZR06; experimental; PMID:11013210)
- Bordetella bronchiseptica (strain ATCC BAA-588 / NCTC 13252 / RB50) (Alcaligenes bronchisepticus): pagP, Lipid A acyltransferase PagP (Q7WFT9; by sequence model)
- Bordetella parapertussis (strain 12822 / ATCC BAA-587 / NCTC 13253): pagP, Lipid A acyltransferase PagP (Q7W4D1; by sequence model)
- Bordetella pertussis (strain CS): pagP, Lipid A acyltransferase PagP (F4LAC2; by sequence model)
- Bordetella pertussis (strain Tohama I / ATCC BAA-589 / NCTC 13251): pagP, Lipid A acyltransferase PagP (Q7VUS0; by sequence model)
- Citrobacter koseri (strain ATCC BAA-895 / CDC 4225-83 / SGSC4696): pagP, Lipid A acyltransferase PagP (A8AJI1; by sequence model)
- Citrobacter rodentium (strain ICC168) (Citrobacter freundii biotype 4280): pagP, Lipid A acyltransferase PagP (D2TMR7; by sequence model)
- Cronobacter sakazakii (Enterobacter sakazakii): pagP, Lipid A acyltransferase PagP (Q3ZUY0; by sequence model)
- Cronobacter sakazakii (strain ATCC BAA-894) (Enterobacter sakazakii): pagP, Lipid A acyltransferase PagP (A7MNQ4; by sequence model)
- Cronobacter turicensis (strain DSM 18703 / CCUG 55852 / LMG 23827 / z3032): pagP, Lipid A acyltransferase PagP (C9XYQ1; by sequence model)
- Dickeya chrysanthemi (strain Ech1591) (Dickeya zeae (strain Ech1591)): pagP, Lipid A acyltransferase PagP (C6CNE4; by sequence model)
- Dickeya dadantii (strain 3937) (Erwinia chrysanthemi (strain 3937)): pagP, Lipid A acyltransferase PagP (E0SLJ5; by sequence model)
- Dickeya zeae (strain Ech586) (Dickeya dadantii (strain Ech586)): pagP, Lipid A acyltransferase PagP (D2C1B0; by sequence model)
- Edwardsiella piscicida: pagP, Lipid A acyltransferase PagP (D0ZCI3; by sequence model)
- Edwardsiella tarda (strain FL6-60): pagP, Lipid A acyltransferase PagP (E0T5K2; by sequence model)
- Enterobacter cloacae: pagP, Lipid A acyltransferase PagP (D6DRS2; by sequence model)
- Enterobacter lignolyticus (strain SCF1): pagP, Lipid A acyltransferase PagP (E3G4M5; by sequence model)
- Erwinia amylovora (strain ATCC 49946 / CCPPB 0273 / Ea273 / 27-3): pagP, Lipid A acyltransferase PagP (D4I8K8; by sequence model)
- Erwinia amylovora (strain CFBP1430): pagP, Lipid A acyltransferase PagP (D4HYT3; by sequence model)
- Erwinia pyrifoliae (strain DSM 12162 / Ep1/96): pagP, Lipid A acyltransferase PagP (D0FUE8; by sequence model)
- Erwinia pyrifoliae (strain DSM 12163 / CIP 106111 / Ep16/96): pagP, Lipid A acyltransferase PagP (D2T3S6; by sequence model)
- Erwinia sp. (strain Ejp617): pagP, Lipid A acyltransferase PagP (E3DK69; by sequence model)
- Erwinia tasmaniensis (strain DSM 17950 / CFBP 7177 / CIP 109463 / NCPPB 4357 / Et1/99): pagP, Lipid A acyltransferase PagP (B2VBK5; by sequence model)
- Klebsiella pneumoniae subsp. pneumoniae (strain ATCC 700721 / MGH 78578): pagP, Lipid A acyltransferase PagP (A6T684; by sequence model)
- Laribacter hongkongensis (strain HLHK9): pagP, Lipid A acyltransferase PagP (C1D6F2; by sequence model)
- Legionella longbeachae serogroup 1 (strain NSW150): pagP, Lipid A acyltransferase PagP (D3HNB4; by sequence model)
- Legionella pneumophila: pagP, Lipid A acyltransferase PagP (Q93K12; by sequence model)
- Legionella pneumophila (strain Corby): pagP, Lipid A acyltransferase PagP (A5I9H6; by sequence model)
- Legionella pneumophila (strain Lens): pagP, Lipid A acyltransferase PagP (Q5X0J3; by sequence model)
- Legionella pneumophila (strain Paris): pagP, Lipid A acyltransferase PagP (Q5X966; by sequence model)
- Legionella pneumophila serogroup 1 (strain 2300/99 Alcoy): pagP, Lipid A acyltransferase PagP (D5T5P7; by sequence model)
- Legionella pneumophila subsp. pneumophila (strain Philadelphia 1 / ATCC 33152 / DSM 7513): pagP, Lipid A acyltransferase PagP (Q5ZZI5; by sequence model)
- Methylobacillus flagellatus (strain ATCC 51484 / DSM 6875 / VKM B-1610 / KT): pagP1, Lipid A acyltransferase PagP (Q1H2L0; by sequence model)
- Musicola paradisiaca (strain Ech703) (Dickeya paradisiaca) (Dickeya dadantii): pagP, Lipid A acyltransferase PagP (C6C6T1; by sequence model)
- Pantoea ananatis (strain AJ13355): pagP, Lipid A acyltransferase PagP (F2EP14; by sequence model)
- Pantoea ananatis (strain LMG 20103): pagP, Lipid A acyltransferase PagP (D4GM10; by sequence model)
- Pectobacterium atrosepticum (strain SCRI 1043 / ATCC BAA-672) (Erwinia carotovora subsp. atroseptica): pagP, Lipid A acyltransferase PagP (Q6DAS8; by sequence model)
- Pectobacterium carotovorum subsp. carotovorum (strain PC1): pagP, Lipid A acyltransferase PagP (C6DIA0; by sequence model)
- Pectobacterium parmentieri (strain WPP163) (Pectobacterium wasabiae (strain WPP163)): pagP, Lipid A acyltransferase PagP (D0KD36; by sequence model)
- Photorhabdus asymbiotica subsp. asymbiotica (strain ATCC 43949 / 3105-77) (Xenorhabdus luminescens (strain 2)): pagP, Lipid A acyltransferase PagP (C7BTJ1; by sequence model)
- Photorhabdus laumondii subsp. laumondii (strain DSM 15139 / CIP 105565 / TT01) (Photorhabdus luminescens subsp. laumondii): pagP, Lipid A acyltransferase PagP (Q7N3D3; by sequence model)
- Proteus mirabilis (strain HI4320): pagP, Lipid A acyltransferase PagP (B4EYA9; by sequence model)
- Salmonella paratyphi A (strain ATCC 9150 / SARB42): pagP, Lipid A acyltransferase PagP (Q5PM92; by sequence model)
- Salmonella paratyphi C (strain RKS4594): pagP, Lipid A acyltransferase PagP (C0PW57; by sequence model)
- Salmonella typhi: pagP, Lipid A acyltransferase PagP (Q8Z8I4; by sequence model)
- Serratia proteamaculans (strain 568): pagP, Lipid A acyltransferase PagP (A8GAF7; by sequence model)
- Shigella boydii serotype 4 (strain Sb227): pagP, Lipid A acyltransferase PagP (Q324S0; by sequence model)
- Shigella flexneri: pagP, Lipid A acyltransferase PagP (Q83LW9; by sequence model)
- Shigella flexneri serotype 5b (strain 8401): pagP, Lipid A acyltransferase PagP (Q0T6N3; by sequence model)
- Shigella flexneri serotype X (strain 2002017): pagP, Lipid A acyltransferase PagP (D2AA19; by sequence model)
- Sodalis glossinidius (strain morsitans): pagP, Lipid A acyltransferase PagP (Q2NSM3; by sequence model)
- Yersinia enterocolitica serotype O:8 / biotype 1B (strain NCTC 13174 / 8081): pagP, Lipid A acyltransferase PagP (A1JM47; by sequence model)
- Yersinia pestis: pagP, Lipid A acyltransferase PagP (Q8D091; by sequence model)
- Yersinia pestis (strain Z176003): pagP, Lipid A acyltransferase PagP (D5B7J8; by sequence model)
- Yersinia pestis bv. Antiqua (strain Antiqua): pagP, Lipid A acyltransferase PagP (Q1C8Y7; by sequence model)
- Yersinia pestis bv. Antiqua (strain Nepal516): pagP, Lipid A acyltransferase PagP (Q1CH24; by sequence model)
- Yersinia pseudotuberculosis serotype IB (strain PB1/+): pagP, Lipid A acyltransferase PagP (B2K0E2; by sequence model)

Literature: PMID:11013210, PMID:20826347
